# PPP1R1A
Organism: Homo sapiens
Identifier: Q13522
Protein name: Protein phosphatase 1 regulatory subunit 1A

Regulation collected from pathway and interaction resources:
1. PRKCA (Protein kinase C alpha type) activates PPP1R1A [KEGG, Kinexus, PhosphoSite, REACH, iPTMnet, phosphoELM; PMID 14966518, 16772299, 17046826, 21447388, 22143928, 22777184, 26617522, 28077320]
2. CDK5 (Cyclin-dependent kinase 5) acts on PPP1R1A [Kinexus, REACH, RLIMS-P, SIGNOR, Sparser, iPTMnet, phosphoELM; PMID 14966518, 17400554, 11278334, 16772299, 20156529, 22777184, 25225483]
3. PRKACA (cAMP-dependent protein kinase catalytic subunit alpha) inhibits (majority of sources) or activates PPP1R1A [CA1, Cui2007, HPRD, KEGG, Kinexus, PhosphoSite, Wang, iPTMnet, phosphoELM; PMID 8611507, 11278334, 14966518, 17046826, 18190909, 19887526]
4. PPP1CA (Serine/threonine-protein phosphatase PP1-alpha catalytic subunit) acts on PPP1R1A [Kinexus, LMPID; PMID 11278334, 14966518, 18190909, 8611507]
5. PPP3R1 (Calcineurin subunit B type 1) inhibits PPP1R1A [CA1, SIGNOR; PMID 7515479, 11278334]
6. PPP2CA (Serine/threonine-protein phosphatase 2A catalytic subunit alpha isoform) acts on PPP1R1A [DEPOD, SIGNOR; PMID 11278334]
7. PPP2CB (Serine/threonine-protein phosphatase 2A catalytic subunit beta isoform) acts on PPP1R1A [DEPOD, SIGNOR; PMID 11278334]
8. PPP3CA (Protein phosphatase 3 catalytic subunit alpha) inhibits PPP1R1A [DEPOD, KEGG, SIGNOR, Wang; PMID 11278334]
9. PPP3CB (Serine/threonine-protein phosphatase 2B catalytic subunit beta isoform) acts on PPP1R1A [DEPOD, SIGNOR; PMID 11278334]
10. PPP3CC (Serine/threonine-protein phosphatase 2B catalytic subunit gamma isoform) acts on PPP1R1A [DEPOD, SIGNOR; PMID 11278334]
11. Signalling regulators without a cited paper, each inhibits PPP1R1A: CCN1, PPP2R3B [KEGG]
12. Signalling regulators without a cited paper, each acts on PPP1R1A: MAPK3 [iPTMnet]
13. hsa-miR-3922-5p targets the mRNA of PPP1R1A [miRTarBase; PMID 31797701]
14. Phosphorylation at Ser6 by CDK5 [KEA, Sparser; PMID 17400554, 25225483]; PRKACA [KEA; PMID 18190909]; PPP1CA [KEA; PMID 18190909]
15. Phosphorylation at Thr35 by PRKACA [HPRD, KEA, PhosphoSite, phosphoELM; PMID 11278334, 8611507]; PPP1CA [KEA; PMID 11278334]
16. Dephosphorylation at Ser67 by PPP2CB [SIGNOR; PMID 11278334]; PPP3CB [SIGNOR; PMID 11278334]; PPP3CA [SIGNOR; PMID 11278334]; PPP3R1 [SIGNOR; PMID 11278334]; PPP2CA [SIGNOR; PMID 11278334]; PPP3CC [SIGNOR; PMID 11278334]
17. Phosphorylation at Ser67 by PRKCA [KEA, PhosphoSite, REACH, phosphoELM; PMID 14966518, 21447388, 22143928, 22777184, 26617522, 28077320]; CDK5 [KEA, PhosphoSite, REACH, RLIMS-P, SIGNOR, Sparser; PMID 14966518, 11278334, 16772299, 20156529, 25225483]; PPP2CB [SIGNOR; PMID 11278334]; PPP3CB [SIGNOR; PMID 11278334]; PPP3CA [SIGNOR; PMID 11278334]; PPP3R1 [SIGNOR; PMID 11278334]; PPP2CA [SIGNOR; PMID 11278334]; PPP3CC [SIGNOR; PMID 11278334]; PRKACA [KEA, PhosphoSite, phosphoELM; PMID 14966518]; PPP1CA [KEA; PMID 14966518]
18. Phosphorylation at Thr75 by PRKCA [KEA, PhosphoSite, REACH, phosphoELM; PMID 17046826, 21447388, 22143928, 22777184]; PRKACA [KEA, PhosphoSite, phosphoELM; PMID 17046826]
19. Binding partners, no direction known: PPP1R15A [HPRD, Lit-BM-17; PMID 11564868]

Intercellular roles and location: intracellular